small regulatory RNA RprA
KEGG ortholog K18518
Symbol: rprA

[Pathways]
  Biofilm formation - Escherichia coli (map02026)

[Functional classification]
  KEGG Orthology (KO) > Brite Hierarchies > Protein families: genetic information processing > Messenger RNA biogenesis
  KEGG Orthology (KO) > Brite Hierarchies > RNA family > Non-coding RNAs
  Messenger RNA biogenesis > Prokaryotic type > Bacterial mRNA degradation factors > Other RNA degradation factors > Bacterial Small RNA Regulators
  Non-coding RNAs > Other prokaryotic RNA > Small regulatory RNA

[Genes in model organisms]
  Escherichia coli K-12 MG1655: rprA

[References]
  Updegrove T et al. Effect of Hfq on RprA-rpoS mRNA pairing: Hfq-RNA binding and the influence of the 5' rpoS mRNA leader region. Biochemistry 47:11184-95 (2008) doi:10.1021/bi800479p
